Enzyme: CaMKII
Organism: Drosophila melanogaster
Source: iPTMnet
Note: the organism is that of the substrates

Substrates (phosphorylation sites) (1):
- CaMKII (Calcium/calmodulin-dependent protein kinase II): T287 (UniProt); T306 (UniProt); T307 (UniProt); PMID 14687552
